Organism: Homo sapiens
Source: kinase.com, family

Members (5):
- GUCY2C, GUCY2D, GUCY2F, NPR1, NPR2

Category: RGC